ponatinib
Mus musculus, Comparative Toxicogenomics Database, MeSH C545373

Ponatinib results in increased expression of mRNA:
- Casp1, Gsdmd, Nlrp3 (PMID 39134127)
- Bax (PMID 34699866)

Ponatinib results in increased expression of protein:
- Casp9, Trp53 (PMID 34699866)
- Gsdmd, Nlrp3 (PMID 39134127)

Ponatinib results in decreased expression of mRNA:
- Bcl2, Fgfr4 (PMID 34699866)

Ponatinib results in increased activity of protein:
- Cat (PMID 34699866)

Ponatinib results in decreased phosphorylation of protein:
- Crkl (PMID 19878872)

Ponatinib results in increased secretion of protein:
- Il1b (PMID 39134127)

Ponatinib results in decreased expression of protein:
- Vegfa (PMID 34699866)

Interactions in context:
- [gossypol acetic acid results in increased abundance of Gossypol] promotes the reaction [ponatinib results in increased expression of BAX mRNA] (PMID 34699866)
- [gossypol acetic acid results in increased abundance of Gossypol] promotes the reaction [ponatinib results in decreased expression of BCL2 mRNA] (PMID 34699866)
- ponatinib promotes the reaction [[gossypol acetic acid results in increased abundance of Gossypol] which results in decreased expression of BCL2 mRNA] (PMID 34699866)
- Acetylcysteine inhibits the reaction [ponatinib results in increased activity of CASP1 protein] (PMID 39134127)
- Acetylcysteine inhibits the reaction [ponatinib results in increased expression of CASP1 mRNA] (PMID 39134127)
- N-(1,2,3,5,6,7-hexahydro-S-indacen-4-ylcarbamoyl)-4-(2-hydroxy-2-propanyl)-2-furansulfonamide inhibits the reaction [ponatinib results in increased activity of and results in increased cleavage of CASP1 protein] (PMID 39134127)
- N-(1,2,3,5,6,7-hexahydro-S-indacen-4-ylcarbamoyl)-4-(2-hydroxy-2-propanyl)-2-furansulfonamide inhibits the reaction [ponatinib results in increased expression of CASP1 mRNA] (PMID 39134127)
- ponatinib results in increased activity of and results in increased cleavage of CASP1 protein (PMID 39134127)
- [gossypol acetic acid results in increased abundance of Gossypol] promotes the reaction [ponatinib results in increased expression of CASP9 protein] (PMID 34699866)
- ponatinib promotes the reaction [[gossypol acetic acid results in increased abundance of Gossypol] which results in increased expression of CASP9 protein] (PMID 34699866)
- [gossypol acetic acid results in increased abundance of Gossypol] promotes the reaction [ponatinib results in increased activity of CAT protein] (PMID 34699866)
- ponatinib promotes the reaction [[gossypol acetic acid results in increased abundance of Gossypol] which results in increased activity of CAT protein] (PMID 34699866)
- [gossypol acetic acid results in increased abundance of Gossypol] promotes the reaction [ponatinib results in decreased expression of FGFR4 mRNA] (PMID 34699866)
- ponatinib promotes the reaction [[gossypol acetic acid results in increased abundance of Gossypol] which results in decreased expression of FGFR4 mRNA] (PMID 34699866)
- N-(1,2,3,5,6,7-hexahydro-S-indacen-4-ylcarbamoyl)-4-(2-hydroxy-2-propanyl)-2-furansulfonamide inhibits the reaction [ponatinib results in increased expression of GSDMD mRNA] (PMID 39134127)
- N-(1,2,3,5,6,7-hexahydro-S-indacen-4-ylcarbamoyl)-4-(2-hydroxy-2-propanyl)-2-furansulfonamide inhibits the reaction [ponatinib results in increased expression of GSDMD protein] (PMID 39134127)
- Acetylcysteine inhibits the reaction [ponatinib results in increased secretion of IL1B protein] (PMID 39134127)
- N-(1,2,3,5,6,7-hexahydro-S-indacen-4-ylcarbamoyl)-4-(2-hydroxy-2-propanyl)-2-furansulfonamide inhibits the reaction [ponatinib results in increased secretion of IL1B protein] (PMID 39134127)
- N-(1,2,3,5,6,7-hexahydro-S-indacen-4-ylcarbamoyl)-4-(2-hydroxy-2-propanyl)-2-furansulfonamide inhibits the reaction [ponatinib results in increased expression of NLRP3 mRNA] (PMID 39134127)
- N-(1,2,3,5,6,7-hexahydro-S-indacen-4-ylcarbamoyl)-4-(2-hydroxy-2-propanyl)-2-furansulfonamide inhibits the reaction [ponatinib results in increased expression of NLRP3 protein] (PMID 39134127)
- [gossypol acetic acid results in increased abundance of Gossypol] promotes the reaction [ponatinib results in increased expression of TRP53 protein] (PMID 34699866)
- ponatinib promotes the reaction [[gossypol acetic acid results in increased abundance of Gossypol] which results in increased expression of TRP53 protein] (PMID 34699866)
- [gossypol acetic acid results in increased abundance of Gossypol] promotes the reaction [ponatinib results in decreased expression of VEGFA protein] (PMID 34699866)
- ponatinib promotes the reaction [[gossypol acetic acid results in increased abundance of Gossypol] which results in decreased expression of VEGFA protein] (PMID 34699866)

Effects on cell and tissue processes:
- bosutinib inhibits the reaction [ponatinib results in decreased cellular metabolic process], in Liver, Cell Line, Transformed (PMID 39134127)
- N-(1,2,3,5,6,7-hexahydro-S-indacen-4-ylcarbamoyl)-4-(2-hydroxy-2-propanyl)-2-furansulfonamide inhibits the reaction [ponatinib results in decreased cellular metabolic process], in Liver, Cell Line, Transformed (PMID 39134127)
- ponatinib results in decreased cellular metabolic process, in Liver, Cell Line, Transformed (PMID 39134127)
- [gossypol acetic acid results in increased abundance of Gossypol] promotes the reaction [[ponatinib affects detection of oxidative stress] which results in decreased abundance of Malondialdehyde] (PMID 34699866)
- [gossypol acetic acid results in increased abundance of Gossypol] promotes the reaction [[ponatinib affects detection of oxidative stress] which results in increased abundance of Glutathione] (PMID 34699866)
- ponatinib affects detection of oxidative stress (PMID 34699866)
- [ponatinib affects detection of oxidative stress] which results in decreased abundance of Malondialdehyde (PMID 34699866)
- [ponatinib affects detection of oxidative stress] which results in increased abundance of Glutathione (PMID 34699866)
- ponatinib promotes the reaction [[gossypol acetic acid results in increased abundance of Gossypol] which affects detection of oxidative stress] (PMID 34699866)
- Acetylcysteine inhibits the reaction [ponatinib results in increased lactate dehydrogenase activity], in Liver, Cell Line, Transformed, Extracellular Fluid (PMID 39134127)
- N-(1,2,3,5,6,7-hexahydro-S-indacen-4-ylcarbamoyl)-4-(2-hydroxy-2-propanyl)-2-furansulfonamide inhibits the reaction [[ponatinib results in decreased membrane organization] which results in increased lactate dehydrogenase activity], in Liver, Cell Line, Transformed, Extracellular Fluid (PMID 39134127)
- [ponatinib results in decreased membrane organization] which results in increased lactate dehydrogenase activity, in Liver, Cell Line, Transformed, Extracellular Fluid (PMID 39134127)
- ponatinib results in increased lactate dehydrogenase activity, in Liver, Cell Line, Transformed, Extracellular Fluid (PMID 39134127)
- ponatinib results in decreased membrane organization, in Liver, Cell Line, Transformed (PMID 39134127)
- ponatinib results in decreased mitochondrial electron transport, NADH to ubiquinone, in Mitochondria, Liver (PMID 29341879)
- ponatinib results in decreased mitochondrial electron transport, ubiquinol to cytochrome c, in Mitochondria, Liver (PMID 29341879)
- [gossypol acetic acid results in increased abundance of Gossypol] promotes the reaction [ponatinib results in decreased mitotic cell cycle process] (PMID 34699866)
- ponatinib promotes the reaction [[gossypol acetic acid results in increased abundance of Gossypol] which results in decreased mitotic cell cycle process] (PMID 34699866)
- ponatinib results in decreased mitotic cell cycle process (PMID 34699866)
- [gossypol acetic acid results in increased abundance of Gossypol] promotes the reaction [ponatinib results in increased necrotic cell death] (PMID 34699866)
- ponatinib promotes the reaction [[gossypol acetic acid results in increased abundance of Gossypol] which results in increased necrotic cell death] (PMID 34699866)
- ponatinib results in increased necrotic cell death (PMID 34699866)
- ponatinib results in increased negative regulation of proton-transporting ATP synthase activity, rotational mechanism, in Mitochondria, Liver (PMID 29341879)
- Acetylcysteine inhibits the reaction [[ponatinib results in increased reactive oxygen species metabolic process] which results in increased abundance of Reactive Oxygen Species], in Liver, Cell Line, Transformed (PMID 39134127)
- ponatinib results in increased reactive oxygen species metabolic process, in Liver, Cell Line, Transformed (PMID 39134127)
- [ponatinib results in increased reactive oxygen species metabolic process] which results in increased abundance of Reactive Oxygen Species, in Liver, Cell Line, Transformed (PMID 39134127)
- Acetylcysteine inhibits the reaction [ponatinib affects regulation of mitochondrial membrane potential], in Liver, Cell Line, Transformed, Mitochondria (PMID 39134127)
- ponatinib affects regulation of mitochondrial membrane potential, in Liver, Cell Line, Transformed, Mitochondria (PMID 39134127)
- [gossypol acetic acid results in increased abundance of Gossypol] promotes the reaction [ponatinib results in increased superoxide dismutase activity] (PMID 34699866)
- ponatinib promotes the reaction [[gossypol acetic acid results in increased abundance of Gossypol] which results in increased superoxide dismutase activity] (PMID 34699866)
- ponatinib results in increased superoxide dismutase activity (PMID 34699866)
